Pathway figure: Chemistry and efficacy benefits of polysaccharides from Atractylodes macrocephala Koidz
Paper: The chemistry and efficacy benefits of polysaccharides from Atractylodes macrocephala Koidz. Congying Liu, et al. Front Pharmacol. 2022;13:952061. PMC9452894, F3
Automatic matches of the figure's words to Homo sapiens gene names (unchecked): BAX, GSK3B, CTNNB1

Caption: A possible mechanism by polysaccharides from AM to promote apoptosis, inhibit proliferation, migration through the mitochondrial apoptotic pathway and Wnt/β-catenin signaling pathway.
